MNXR103423: Retinal isomerase (9-cis)

Reaction: all-trans-retinal = 9-cis-retinal
Mass and charge balanced.
Compounds:
- all-trans-retinal (MNXM1364167; chebi:17898), C20H28O, charge 0, SMILES CC1=C(/C=C/C(C)=C/C=C/C(C)=C/C=O)C(C)(C)CCC1
- 9-cis-retinal (MNXM1364169; chebi:78273), C20H28O, charge 0, SMILES CC1=C(/C=C/C(C)=C\C=C\C(C)=C\C=O)C(C)(C)CCC1

The same reaction in each source database:
- BiGG RAI2 (Retinal isomerase (9-cis)): Cis-9-retinal = All-trans-Retinal
- BiGG RE2651R (RE2651): Cis-9-retinal = All-trans-Retinal
- VMH RAI2: retinal => all-trans-retinal
- VMH RE2651R: retinal => all-trans-retinal
